A biochemical reaction

Equation:
(R)-2-Haloacid + H2O <=> (R)-2-Hydroxyacid + Halide

Compounds:
- H2O (C00001, H2O)
- Halide (C00462, HX)
- (R)-2-Hydroxyacid (C02489, C2H3O3R)
- (R)-2-Haloacid (C15564, C2H2O2XR)

Substrate-product pairs:
- (R)-2-Hydroxyacid / (R)-2-Haloacid (RC01005)

The reaction described above: (R)-2-haloacid dehalogenase (configuration-retaining)
KEGG reaction R07310

Enzymes:
- 2-haloacid dehalogenase (configuration-retaining) (EC 3.8.1.11)

Cross-references:
- RHEA: 16196
